Pathway figure: Adenosine A1 Receptor Agonist (R-PIA) before Pilocarpine Modulates Pro- and Anti-Apoptotic Factors in an Animal Model of Epilepsy
Paper: Adenosine A1 Receptor Agonist (R-PIA) before Pilocarpine Modulates Pro- and Anti-Apoptotic Factors in an Animal Model of Epilepsy. Daniele Suzete Persike, et al. Pharmaceuticals (Basel). 2021 Apr;14(4):376. PMC8074097, F6
Candidate Homo sapiens genes, from OCR of the figure and alias matching: IL16, RPIA, BAX, BAD, BID

Caption: Molecular signaling activated by seizures leading to cell death by apoptosis. Two pathways, extrinsic and intrinsic, may trigger apoptosis. TNF (tumor necrosis factor) activates cell-surface death receptors in the extrinsic pathway, leading to an intracellular death-inducing signaling complex containing Fas-associated death domain and caspase-8 or -10. A caspase cascade is initiated by the activation of “effector” caspases, such as caspase-3, which cleave essential intracellular structural and survival proteins and lead to apoptosis. The intrinsic pathway is triggered by increased intracellular calcium, free radicals, and dimerization interactions of Bcl-2 family proteins that regulate mitochondrial dysfunction. Mitochondrial alteration leads to cytochrome c release, which activates the apoptosome formed by Apaf-1 (apoptotic protease-activating factor 1) and caspase-9, followed by downstream executioner caspases. Reactive oxygen species (ROS) and intracellular calcium can alternatively induce lysosomal disruption, releasing cathepsins. Cathepsins may directly trigger cytochrome c release, leading to caspases activation. Caspase-1 is activated by the inflammasome and converts pro-IL-1B to mature IL-1B. These pathways can be modulated by survival proteins AKT, anti-apoptotic Bcl-2, and HSP-70. The A1Rs (adenosine A1 receptors) are effective modulators of excitatory transmission where they exert combined pre-, post-, and non-synaptic effects to decrease glutamate excitability. In this manner, the activation of presynaptic A1R by R-PIA reduces the influx of calcium through voltage-sensitive calcium channels and consequently inhibits the release of glutamate; at the post-synaptic level, it inhibits voltage-sensitive calcium channels and the NMDA receptor function; and finally, at the neuronal non-synaptic level, it hyperpolarizes neurons by modulating potassium channel conductance. Finally, R-PIA, by activating A1R, reduces cathepsin D release and increases the levels of survival proteins AKT and HSP70 as well as the anti-apoptotic response.
